Possible Homo sapiens genes, matched automatically to the figure's text: NLRP3, IL1B, IFNG

Caption: Gut microbiome imbalance disrupts the gut-lung axis. When SARS-CoV-2 infects the lungs, it activates Toll-like receptors (TLRs) on alveolar macrophages by recognizing microbial patterns such as Lipopolysaccharides (LPS) from pathogens. This triggers the Nuclear Factor Kappa- B Cells (NF-κB) signalling pathway, which promotes the release of pro-inflammatory cytokines, including Interleukin-1 Beta (IL-1β) and Interleukin-18 (IL-18). These cytokines drive the formation of the inflammasome (Nod-Like Receptor Family Pyrin Domain Containing 3 (NLRP3), ASC (Apoptosis-Associated Speck-Like Protein Containing a CARD) and Pro-Caspase-1), a protein complex that activates Caspase-1, leading to more IL-1β and IL-18 secretion and amplifying inflammation. In the gut, SARS-CoV-2-associated dysbiosis leads to an increase in pathogenic bacteria and bacterial components like Peptidoglycan (PGN) and LPS, which further activate TLRs. This induces inflammation in the gut epithelium and contributes to systemic immune activation. The cytokines and microbial products from the gut enter the circulation, exacerbating inflammation in the lungs and contributing to a cytokine storm, a life-threatening systemic inflammatory response. The immune response also involves T cells and B cells. Naïve T cells are polarized into T Helper Type 1 (Th1) and T Helper Type 17 (Th17) cells, releasing cytokines such as Interferon-Gamma (IFN-γ), Interleukin-6 (IL-6), Interleukin-17 (IL-17), Interleukin-21 (IL-21), Interleukin-22 (IL-22), Interleukin-23 (IL-23), and Tumor Necrosis Factor-Alpha (TNF-α). These cytokines cause tissue damage in both the gut and lungs, worsening the barrier function of the intestinal and pulmonary epithelia
Paper: Microbiome dysbiosis in SARS-CoV-2 infection: implication for pathophysiology and management strategies of COVID-19. Shukur Wasman Smail, et al. Front Cell Infect Microbiol. 2025;15(NA). PMC12052750, F4
Pathway figure: Gut microbiome imbalance disrupts the gut-lung axis
